D-alanine biosynthesis in Vibrio atlanticus (strain LGP32) (Vibrio splendidus (strain Mel32))

Class: Amino-acid biosynthesis

Sub-pathway: D-alanine from L-alanine
Step 1 of 1: Alanine racemase, gene alr (VS_0285), UniProt B7VI70, EC 5.1.1.1
  L-alanine = D-alanine [RHEA:20249]
  Cofactors: pyridoxal 5'-phosphate
  Function: Catalyzes the interconversion of L-alanine and D-alanine. May also act on other amino acids.
  Evidence for the pathway: by sequence model
